Curated chemical-gene interactions, Comparative Toxicogenomics Database
Organism: Rattus norvegicus

The compound results in decreased expression of mRNA:
- Cxcl10, Ifng, Rela (PMID 19924402)
- Tlr4 (PMID 23840445)

The compound results in decreased expression of protein:
- Ifng, Rela (PMID 19924402)

The compound results in increased expression of mRNA:
- Il12b (PMID 23840445)
- Nfkbia (PMID 19924402)

The compound results in increased secretion of protein:
- Il10 (PMID 23840445)

The compound results in decreased secretion of protein:
- Il12b (PMID 23840445)

The compound results in increased expression of protein:
- Nfkbia (PMID 19924402)

Interactions in context:
- the compound inhibits the reaction [Doxorubicin results in increased expression of ACSL4 protein] (PMID 38984448)
- the compound inhibits the reaction [Doxorubicin results in increased expression of and results in increased phosphorylation of ACSL4 protein] (PMID 38984448)
- the compound inhibits the reaction [[Oxygen co-treated with Glucose] results in decreased expression of AIFM1 protein] (PMID 33225685)
- Ammonium Chloride inhibits the reaction [the compound results in increased degradation of BAX protein] (PMID 33225685)
- bafilomycin A1 inhibits the reaction [the compound results in increased degradation of BAX protein] (PMID 33225685)
- the compound inhibits the reaction [BAX protein binds to MAP1LC3B protein] (PMID 33225685)
- the compound inhibits the reaction [[Oxygen deficiency co-treated with Glucose deficiency] results in increased expression of BAX protein] (PMID 33225685)
- the compound results in decreased expression of and results in increased degradation of BAX protein (PMID 33225685)
- the compound inhibits the reaction [[Oxygen deficiency co-treated with Glucose deficiency] results in decreased expression of and results in increased cleavage of CASP3 protein] (PMID 33225685)
- the compound inhibits the reaction [[Oxygen deficiency co-treated with Glucose deficiency] results in decreased expression of and results in increased cleavage of CASP9 protein] (PMID 33225685)
- the compound inhibits the reaction [Lipopolysaccharides results in increased expression of CD80 protein] (PMID 23840445)
- the compound inhibits the reaction [Lipopolysaccharides results in increased expression of CD86 protein] (PMID 23840445)
- the compound inhibits the reaction [Doxorubicin results in decreased expression of FTH1 protein] (PMID 38984448)
- the compound inhibits the reaction [Doxorubicin results in decreased expression of GPX4 protein] (PMID 38984448)
- the compound inhibits the reaction [[Oxygen deficiency co-treated with Glucose deficiency] results in increased cleavage of PARP1 protein] (PMID 33225685)
- the compound inhibits the reaction [Doxorubicin results in increased expression of PTGS2 mRNA] (PMID 38984448)
- the compound inhibits the reaction [Lipopolysaccharides results in increased activity of RELA protein] (PMID 23840445)

Effects on cell and tissue processes:
- the compound inhibits the reaction [Doxorubicin results in increased ferroptosis], in Heart, Cell Line (PMID 38984448)
- the compound inhibits the reaction [Lipopolysaccharides results in increased mature conventional dendritic cell differentiation], in Bone Marrow, Dendritic Cells (PMID 23840445)
- the compound inhibits the reaction [[Oxygen co-treated with Glucose] results in increased negative regulation of ATP biosynthetic process], in PC12 Cells (PMID 33225685)
- the compound inhibits the reaction [[Doxorubicin results in increased positive regulation of arachidonic acid secretion] which results in increased secretion of Arachidonic Acid], in Heart, Cell Line (PMID 38984448)
- the compound results in increased positive regulation of autophagosome assembly, in PC12 Cells (PMID 33225685)
- [the compound results in increased positive regulation of autophagosome assembly] which results in increased degradation of BAX protein, in PC12 Cells (PMID 33225685)
- the compound inhibits the reaction [[Doxorubicin results in increased positive regulation of reactive oxygen species biosynthetic process] which results in increased abundance of Reactive Oxygen Species], in Heart, Cell Line (PMID 38984448)

Compound: protosappanin A (MeSH C090723)
